Relations of Homo sapiens MTOR in PhosphoSitePlus, through Pathway Commons

MTOR changes the state of AKT1 [PMID 8978681, 9228007, 9445477, 9690513, 9722592, 10377409 and 1279 more]; AKT1S1 [PMID 12151408, 12524439, 17494752, 17517883, 18212344, 18372248 and 48 more]; EIF4EBP1 [PMID 9204908, 9465032, 10364159, 10872469, 10942774, 11297505 and 218 more]; RPS6 [PMID 10748124, 11513750, 11940578, 12193593, 12438239, 12909616 and 196 more]; RPS6KB1 [PMID 1496022, 1614535, 7489717, 7528328, 7545671, 7760801 and 326 more]; ULK1 [PMID 7540986, 16964243, 18220336, 18669648, 19211835, 19225151 and 71 more].
MTOR controls phosphorylation of AKT1 [PMID 8978681, 9228007, 9445477, 9690513, 9722592, 10377409 and 1277 more]; AKT1S1 [PMID 17494752, 17517883, 18212344, 18372248, 18669648, 18707149 and 46 more]; AMBRA1 [PMID 23186163, 23312004, 23524951, 25159151, 25499913, 36476874]; AMOTL2 [PMID 19691289, 20860994, 21712546, 21983960, 22424773, 22617229 and 9 more]; ANKRD17 [PMID 18220336, 18452278, 18491316, 18669648, 19150984, 19276368 and 27 more]; APBA3 [PMID 24164895]; AR [PMID 7565807, 12015328, 15239671, 15684382, 17325038, 20363803 and 10 more]; BAG3 [PMID 16964243, 17287340, 17494752, 18212344, 18220336, 18669648 and 41 more]; BRD9 [PMID 19690332, 21659604, 21712546, 21857030, 21983960, 22115753 and 11 more]; DAP [PMID 16602700, 18452278, 18669648, 19276368, 19651622, 20068231 and 25 more]; DEPTOR [PMID 19446321, 20562096, 22017875, 22017876, 22017877, 22115753 and 7 more]; DNMT1 [PMID 15302935, 17081983, 18452278, 18669648, 19276368, 19413330 and 44 more]; DUSP10 [PMID 25568665]; EEF2K [PMID 19276368, 20071362, 21659604, 22115753, 22424773, 22496350 and 12 more]; EIF4EBP1 [PMID 9204908, 9465032, 10364159, 10872469, 10942774, 11297505 and 218 more]; ELL [PMID 18669648, 19276368, 19369195, 19413330, 19664995, 20068231 and 11 more]; ELP1 [PMID 18669648, 23186163, 29925953]; ESR1 [PMID 7476978, 7491495, 8308015, 9528769, 10428798, 10949034 and 83 more]; GRB10 [PMID 15952796, 20393185, 21659604, 21712546, 22115753, 22251793 and 11 more]; HOXB13 [PMID 37409967]; HSF1 [PMID 8940068, 9535852, 12646186, 12665592, 12917326, 15302935 and 92 more]; IRS1 [PMID 11287630, 12765939, 14769130, 15249583, 15306821, 15576463 and 34 more]; ISCU [PMID 19413330, 19664994, 19690332, 20068231, 20363803, 20393185 and 21 more]; LARP1 [PMID 15302935, 16964243, 17494752, 18187866, 18212344, 18220336 and 62 more]; LARP6 [PMID 19664994, 21659604, 21712546, 21983960, 22424773, 22617229 and 4 more].
MTOR controls phosphorylation of MAF1 [PMID 17525332, 18077418, 18669648, 19651622, 19690332, 20068231 and 32 more]; MAPKAP1 [PMID 23928304]; MCL1 [PMID 17463001, 20526282, 21368833, 21368834, 21712546, 21983960 and 4 more]; MKNK2 [PMID 21983960, 22496350, 23312004, 24719451, 24782546, 25850435 and 1 more]; MYC [PMID 1651323, 8386367, 10551811, 10866684, 11018017, 11243879 and 96 more]; MYCN [PMID 15302935, 18220336, 19111882, 20068231, 21406692, 21659604 and 17 more]; NAA10 [PMID 18669648, 19413330, 21659604, 21712546, 22067460, 22424773 and 2 more]; NDRG1 [PMID 15461589, 18787837, 18925875, 19651622, 19688729, 20028854 and 19 more]; NRBF2 [PMID 17287340, 19369195, 19413330, 20097925, 21983960, 22424773 and 7 more]; OXSR1 [PMID 15302935, 18318008, 18452278, 18669648, 19362540, 19413330 and 35 more]; PASK [PMID 19690332, 20068231, 31072927]; PATL1 [PMID 15302935, 16964243, 17494752, 18669648, 19413330, 19651622 and 38 more]; PIP4K2C [PMID 24275569, 25372051]; PKN2 [PMID 17446865, 18220336, 18452278, 18669648, 18691976, 19276368 and 33 more]; PRKCB [PMID 15314172, 17504762, 18088087, 22521536, 23186163, 23312004 and 6 more]; PRKCE [PMID 10945988, 11085936, 11964154, 15949469, 18037521, 18510355 and 18 more]; PRKN [PMID 35191952]; RPRD1B [PMID 15302935, 18452278, 18491316, 18669648, 19276368, 19362540 and 19 more]; RPS6 [PMID 10748124, 11513750, 11940578, 12193593, 12438239, 12909616 and 196 more]; RPS6KB1 [PMID 1496022, 1614535, 7489717, 7528328, 7545671, 7760801 and 318 more]; RPTOR [PMID 15302935, 16964243, 18187866, 18452278, 18491316, 18669648 and 64 more]; RRAGC [PMID 21983960, 22115753, 22496350, 22617229, 23312004, 24719451 and 4 more]; RRM1 [PMID 23749302, 34126361]; RUBCNL [PMID 30704899]; SCYL1 [PMID 19651622, 20068231, 20071362, 20736484, 21406692, 22424773 and 11 more].
MTOR controls phosphorylation of SENP3 [PMID 18220336, 19276368, 19664995, 23186163, 25159151, 25288641]; SGK1 [PMID 9764820, 10191262, 11096081, 11832334, 11956329, 12023960 and 18 more]; SLC7A11 [PMID 17081983, 18691976, 19369195, 19651622, 20071362, 20363803 and 16 more]; SOD1 [PMID 29727620, 35452786]; SRRM1 [PMID 15302935, 16674116, 17081983, 17446864, 19651622, 20068230 and 25 more]; SRRM2 [PMID 15302935, 16565220, 16964243, 17081983, 17287340, 18212344 and 51 more]; STK11IP [PMID 22115753, 22617229, 23749302, 24719451, 27184836, 27251275 and 1 more]; TFEB [PMID 18669648, 19651622, 19690332, 20068231, 20164059, 21712546 and 31 more]; UBR4 [PMID 21659604]; ULK1 [PMID 16964243, 18220336, 18669648, 19276368, 19351860, 19690332 and 63 more]; UNK [PMID 23749302, 36509146]; UVRAG [PMID 18691976, 19369195, 20068231, 20097925, 21712546, 21983960 and 16 more]; WASHC2A [PMID 21659604, 23186163, 24719451, 24782546, 25159151, 27251275]; WNK1 [PMID 17190791, 18669648, 18691976, 18707149, 19276368, 19651622 and 29 more]; YAP1 [PMID 34343821]; ZNF768 [PMID 15302935, 19413330, 20363803, 21406692, 21552520, 21659604 and 10 more]; ZNRF2 [PMID 19651622, 20068231, 20686112, 21406692, 21712546, 21983960 and 14 more].
MTOR has its phosphorylation controlled by AKT1 [PMID 1614535, 10499523, 10567225, 10910062, 11940578, 12036952 and 138 more]; CHUK [PMID 20071362, 24990947, 25159151, 25850435, 27251275]; RPS6KB1 [PMID 10567225, 10910062, 11940578, 12036952, 12759354, 12807916 and 136 more]; TBK1 [PMID 21576368, 33411856].
MTOR has its state changed by AKT1 [PMID 1614535, 10499523, 10567225, 10843732, 10910062, 11352916 and 154 more].